Inwardly rectifying potassium channels
Organism: Homo sapiens
Source: scConnect, family

Members (15):
1. KCNJ1, KCNJ10, KCNJ11, KCNJ12, KCNJ13, KCNJ14, KCNJ15, KCNJ16, KCNJ2, KCNJ3, KCNJ4, KCNJ5, KCNJ6, KCNJ8, KCNJ9